BET1 (SGD:S000001266)
GO-CAM causal activity model. Organism: Saccharomyces cerevisiae S288C.

Annotated activities:
- BET1 has SNAP receptor activity [direct assay: PMID 11001058]
- BET1 acts in endoplasmic reticulum to Golgi vesicle-mediated transport [mutant phenotype: PMID 3312234]
- BET1 acts in retrograde vesicle-mediated transport, Golgi to endoplasmic reticulum [direct assay: PMID 9813082]
- BET1 acts in vesicle fusion [direct assay: PMID 11001046]
Other statements:
- BET1 (located in COPII-coated ER to Golgi transport vesicle) [direct assay: PMID 11157978]
- BET1 (located in endoplasmic reticulum membrane) [direct assay: PMID 1396561]
- BET1 (located in membrane) [direct assay: PMID 1396561]
- BET1 (part of SNARE complex) [direct assay: PMID 11001058]